p-Cumic alcohol (cpd03983) in ModelSEED biochemistry

formula C10H14O, charge 0, mass 150.0; SMILES CC(C)c1ccc(CO)cc1; InChIKey OIGWAXDAPKFNCQ-UHFFFAOYSA-N

Synonyms: (4-isopropylphenyl)methanol; (4-propan-2-ylphenyl)methanol; 4-(1-Methylethyl)benzenemethanol; 4-(1-methylethyl)-benzenemethanol; 4-isopropylbenzyl alcohol; Cumic alcohol; Cumin alcohol; Cuminic alcohol

KEGG C06576; MetaCyc CPD-1002; ChEBI 27628

Formed in:
- NADH + O2 + H+ + p-Cymene => H2O + NAD + p-Cumic alcohol (rxn03578, EC 1.14.13.-)
- O2 + 2 H+ + p-Cymene + 2 Reduced-ferredoxins <=> H2O + p-Cumic alcohol + 2 Oxidized-ferredoxins (rxn42816, EC 1.14.15.25)
- O2 + 2 H+ + p-Cymene + 2 reduced [2Fe-2S]-[ferredoxin] <=> H2O + p-Cumic alcohol + 2 oxidized [2Fe-2S]-[ferredoxin] (rxn53181)
Consumed in:
- NAD + p-Cumic alcohol <=> NADH + H+ + Cuminaldehyde (rxn03547, EC 1.1.1.90, 1.1.1.M33)